Pathway: thiamine diphosphate biosynthesis
Organism: Xanthomonas oryzae pv. oryzae (strain MAFF 311018)

Class: Cofactor biosynthesis

Member: Phosphomethylpyrimidine synthase, gene thiC (XOO0867), UniProt Q2P755, EC 4.1.99.17
  5-amino-1-(5-phospho-beta-D-ribosyl)imidazole + S-adenosyl-L-methionine = 4-amino-2-methyl-5-(phosphooxymethyl)pyrimidine + CO + 5'-deoxyadenosine + formate + L-methionine + 3 H(+) [RHEA:24840]
  Cofactors: [4Fe-4S] cluster
  Function: Catalyzes the synthesis of the hydroxymethylpyrimidine phosphate (HMP-P) moiety of thiamine from aminoimidazole ribotide (AIR) in a radical S-adenosyl-L-methionine (SAM)-dependent reaction.
  Evidence for the pathway: by sequence model
Member: Thiazole synthase, gene thiG (XOO3177), UniProt Q2P0J5, EC 2.8.1.10
  [ThiS sulfur-carrier protein]-C-terminal-Gly-aminoethanethioate + 2-iminoacetate + 1-deoxy-D-xylulose 5-phosphate = [ThiS sulfur-carrier protein]-C-terminal Gly-Gly + 2-[(2R,5Z)-2-carboxy-4-methylthiazol-5(2H)-ylidene]ethyl phosphate + 2 H2O + H(+) [RHEA:26297]
  Location: Cytoplasm
  Evidence for the pathway: by sequence model
